Text mining of the figure suggests these Homo sapiens genes: GSTP1, JUN, MAPK14, MAPK3, MAPK8, MAPK11, MAPK13, MAPK12, MAPK1, MAPK9, MAPK10, MAK, HIF1A, HIF3A, ARNT, EPAS1, ARNT2, IL17A, EGR1, EGR2, EGR3, EGR4, EEF2, NOS1, NOS2, NOS3, PLAT, PLAU, PPARA, PRKCA, CHUK, RRAGA, CCL2, RELA, RXRA, BAX

Caption: C-P-T network of top 20 pathway. The red circle nodes stand for gene, pink triangle nodes stand for compounds of ZJW, blue diamond stand for pathway, green octagon nodes stand for E. rutaecarpa and R. coptidis.
Paper: Network Pharmacology-Based Prediction and Verification of the Active Ingredients and Potential Targets of Zuojinwan for Treating Colorectal Cancer. Siqi Huang, et al. Drug Des Devel Ther. 2020;14:2725-2740. PMC7369379, Figure 7
Pathway figure: C-P-T network of top 20 pathway
